SynGO synapse annotation of Plcg1
Organism: Mus musculus
Type: Gene Ontology causal activity model
Rationale: To study the role of PLC gamma1, the authors created a conditional knockout (Plcg1 f/f) and crossed it with Camk II-Cre to knockout the gene specifically in forebrain. The resulting mouse is named Plcg1 ff:Camk II throughout the article. At the Schaffer collateral, no differences were observed in basal synaptic transmission (Figure 3A), but theta-burst induced LTP, and BDNF-induced potentiation were abolished (figure 3B, C). It should be noted that LTP induced by high frequency stimulation, which according to the authors is BDNF-independent, is not affected (supplemental figure 7). It is concluded that PLC gamma1 acts downstream of TrkB in BNDF-dependent forms of LTP.. Experimental description: Mice CaMKII-Cre 15 and Nestin-Cre 16 mice were obtained from the Jackson Laboratory (Bar Harbor, ME, USA) and housed under a 12- h light - dark cycle and given access to food and water ad libitum . Only male mice were used for physiological and behavioral analyses. All procedures were approved by the Institutional Animal Care and Utilization Committee of POSTECH and conducted in accordance with the UNIST Guide for the Care and Use of Laboratory Animals (UNISTIACUC-14-005)
Gene products: Plcg1

Annotated activities:
1. activity of Plcg1 [field potential recording, knockout: PMID 28138157]
   part of: modulation of chemical synaptic transmission (occurs in Schaffer collateral - CA1 synapse) [PMID 28138157]
2. activity of Plcg1 [field potential recording, knockout: PMID 28138157]
   part of: modulation of chemical synaptic transmission (occurs in glutamatergic synapse (part of hippocampal formation)) [PMID 28138157]